Activation/Proliferation, T-cells
Key event 272, AOP-Wiki

Level of organisation: Organ
Organ: lymph node
Component: process T cell activation (GO:0042110), object T cell (CL:0000084), action increased
Component: process cell proliferation (GO:0008283), object memory T cell (CL:0000813), action increased
Upstream events: Activation, Dendritic Cells
Downstream events: Increase, Allergic Respiratory Hypersensitivity Response; sensitisation, skin
Taxa (evidence): human (high), mouse (high)

Part of:
- Covalent Binding, Protein, leading to Increase, Allergic Respiratory Hypersensitivity Response (AOP 39, as key event)
- Covalent Protein binding leading to Skin Sensitisation (AOP 40, as key event)

How it works:
T-cells are typically affected by protein-hapten complexes presented by dendritic cells on Major Histocompatibility Complex (MHC) molecules. Molecular understanding of this process has improved in recent years (see[1]). Briefly, MHC molecules are membrane proteins which present the small peptide antigens placed in a “groove” of the MHC molecule during its intracellular synthesis and transport to the cell surface. In the context of the MHC molecular on the cell surface, the small peptide antigen is recognized via the T-cell receptors as self or non-self (e.g. foreign). If this peptide is a foreign peptide, such as part of a protein-hapten complex, the T-cell will be activated to form a memory T-cell, which subsequently proliferates. If reactivated upon presentation by skin dendritic cells, these memory T-cells will induce allergic contact dermatitis[2].

How it is measured or detected:
Methods that have been previously reviewed and approved by a recognized authority should be included in the Overview section above. All other methods, including those well established in the published literature, should be described here. Consider the following criteria when describing each method: 1. Is the assay fit for purpose? 2. Is the assay directly or indirectly (i.e. a surrogate) related to a key event relevant to the final adverse effect in question? 3. Is the assay repeatable? 4. Is the assay reproducible?
Most protocols recognize the importance of the process of antigen-presentation, so in vitro T-cell-based assays are typically co-cultures of allergen-treated dendritic cells and modified T-lymphocytes with expression of selected biomarkers (e.g. interferon gamma), or T-cell proliferation being the reported outcome. Much of this work has been reviewed by Martin et al[1]. It should be remembered that lymph node cell proliferation is the basis for the in vivo mouse Local Lymph Node Assay (LLNA). OECD TG 429 is the validated test guideline for the Skin Sensitisation: Local Lymph Node Assay[3] together with its two non-radioactive modifications (LLNA-DA TG442A[4] and LLNA-BrdU ELISA TG 442B[5]).
Human T cell proliferation and DC and T cell cytokine profiles produced in response to chemical respiratory stimuli have been measured in vitro. (Holden et al., 2008, Bernstein et al., 2011)
Overview table: How it is measured or detected
Overview
Method(s) | Reference | URL | Regulatory Acceptance | Validated | Non Validated
Local Lymph Node Assay (LLNA) | TG 429 | [1] | X | X |
TG 442A LLNA:DA | [2]
TG 442B LLNA: BrdU-ELISA | [3]

Taxonomic applicability:
Some in vitro assays have been developed using human T cells[1]. Lymph node proliferation is the basis for the in vivo mouse LLNA.

References:
- ↑ 1.0 1.1 1.2 Martin SF, Esser PR, Schmucker S, Dietz L, Naisbitt DJ, Park BK, Vocanson M, Nicolas JF, Keller M, Pichler WJ, Peiser M, Luch A, Wanner R, Maggi E, Cavani A, Rustemeyer T, Richter A, Thierse HJ, Sallusto F. 2010. T-cell recognition of chemical, protein allergens and drugs; toward the development of in vitro assays. Cell. Mol. Life Sci. 67: 4171-4184.
- ↑ Vocanson M, Hennino A, Rozieres A, Poyet G, Nicolas JF. 2009. Effector and regulatory mechanisms in allergic contact dermatitis. Allergy 64: 1699-1714.
- ↑ OECD 2010. Test No.429: Skin sensitization: Local Lymph Node Assay. OECD Guidelines for the Testing of Chemicals, Section 4: Health effects. OECD Publishing. Doi: 10.1787/9789264071100-en.
- ↑ OECD 2010. Test No442A: Skin sensitization: Local Lymph Node Assay:DA. OECD Guidelines for the Testing of Chemicals, Section 4: Health effects. OECD Publishing. Doi: 10.1787/9789264090972-en.
- ↑ OECD 2010. Test No.442B: Skin sensitization: Local Lymph Node Assay: BrdU-ELISA. OECD Guidelines for the Testing of Chemicals, Section 4: Health effects. OECD Publishing. Doi: 10.1787/9789264090996-en.
BERNSTEIN, J. A., GHOSH, D., SUBLETT, W. J., WELLS, H. & LEVIN, L. 2011. Is trimellitic anhydride skin testing a sufficient screening tool for selectively identifying TMA-exposed workers with TMA-specific serum IgE antibodies? J Occup Environ Med, 53, 1122-7.
HOLDEN, N. J., BEDFORD, P. A., MCCARTHY, N. E., MARKS, N. A., IND, P. W., JOWSEY, I. R., BASKETTER, D. A. & KNIGHT, S. C. 2008. Dendritic cells from control but not atopic donors respond to contact and respiratory sensitizer treatment in vitro with differential cytokine production and altered stimulatory capacity. Clin Exp Allergy, 38, 1148-59.